Curated chemical-gene interactions, Comparative Toxicogenomics Database
Organism: Homo sapiens

The compound results in decreased activity of protein:
- APEH (PMID 20551238)

Interactions in context:
- the compound inhibits the reaction [APEH protein results in increased metabolism of valproic acid glucuronide] (PMID 20551238)

Compound: Carbapenems (MeSH D015780)
